AK3 (Homo sapiens): relations recorded in HumanCyc
The pairs below are inferred automatically from reactions and complexes. Any citations are for those, not for the pair itself.

AK3 catalyses a step that follows the step catalysed by AACS; AARS1; AARS2 [PMID 218813, 15779907]; ACSBG1; ACSBG2; ACSF3 [PMID 218813, 15469937, 17762044, 21846720]; ACSL1 [PMID 9784915, 10479480, 10548543, 10675551, 11485571, 11707336]; ACSL3 [PMID 9784915, 10479480, 10675551, 11485571, 11707336]; ACSL6 [PMID 15655248]; ACSM1 [PMID 218813, 3297476, 10434065, 11470804, 11485571, 12616642]; ACSM3 [PMID 218813, 7907320, 11470804, 11772874, 17278971, 18192838]; ACSM4 [PMID 218813, 3705620, 5862532, 10434065, 12616642]; ACSM5 [PMID 218813, 3705620, 5862532, 10434065, 12616642]; ACSM6 [PMID 218813, 7907320, 11470804, 11772874, 17278971, 18192838]; ACSS1 [PMID 218813, 4326157, 11150295, 11485571, 16788062, 17762044]; ACSS2 [PMID 10843999]; ACSS3 [PMID 218813, 16788062, 17762044]; ADPGK; ADPRM; ASNS [PMID 2564390]; ASS1 [PMID 518841, 6766737]; BPNT1 [PMID 10224133]; BPNT2 [PMID 21549350]; CARS1; CARS2 [PMID 218813, 15779907].
AK3 catalyses a step that follows the step catalysed by CTU1 [PMID 19151091]; CTU2 [PMID 19151091]; DARS1; DARS2 [PMID 218813, 15779907, 17384640]; EARS2 [PMID 218813, 15779907]; ENPP1; ENPP3; ENTPD1 [PMID 8529670, 8955160]; ENTPD3; ENTPD8; EPRS1 [PMID 1556743, 1988429, 2227938, 3290852, 8188258]; FARS2 [PMID 218813, 10329163]; FARSA; FARSB; FHIT; GARS1 [PMID 218813, 12690580]; GPHN [PMID 11095995]; HARS1; HARS2 [PMID 218813, 7755634]; IARS1; IARS2 [PMID 218813, 9466989]; KARS1 [PMID 218813, 9278442]; LARS1; LARS2 [PMID 218813, 10684970]; MARS1.
AK3 catalyses a step that follows the step catalysed by MARS2 [PMID 218813, 15274629]; NADSYN1 [PMID 12547821]; NARS1; NARS2 [PMID 218813, 15779907]; NUDT5; NUDT9 [PMID 218813, 12427752, 12948489]; PARS2 [PMID 218813, 15779907]; PPCS [PMID 11923312]; PRPS1 [PMID 8253776]; PRPS1L1; PRPS2 [PMID 8253776]; QARS1 [PMID 218813, 8078941]; RARS1; RARS2 [PMID 218813, 17847012]; SARS1; SARS2 [PMID 218813, 10764807]; SEPHS1; SEPHS2; SLC27A2 [PMID 10198260, 21683154]; SLC27A4 [PMID 15653672]; SLC27A5; TARS1; TARS2 [PMID 218813, 15779907]; TARS3; TKFC [PMID 4688871].
AK3 catalyses a step that follows the step catalysed by TPK1; TRPM2; VARS1; VARS2 [PMID 218813, 15779907]; WARS1; WARS2 [PMID 218813, 10828066]; YARS1; YARS2 [PMID 218813, 15779907].
AK3 catalyses a step that precedes the step catalysed by ADPGK; ATP5F1A [PMID 11485571, 11959398, 12110673, 15528193]; ATP5F1B [PMID 11485571, 11959398, 12110673, 15528193]; ATP5F1C [PMID 11485571, 11959398, 12110673, 15528193]; ATP5F1D [PMID 11485571, 11959398, 12110673, 15528193]; ATP5F1E [PMID 11485571, 11959398, 12110673, 15528193]; ATP5MC1 [PMID 11485571, 11959398, 12110673, 15528193]; ATP5MC2 [PMID 11485571, 11959398, 12110673, 15528193]; ATP5MC3 [PMID 11485571, 11959398, 12110673, 15528193]; ATP5ME [PMID 11485571, 11959398, 12110673, 15528193]; ATP5MF [PMID 11485571, 11959398, 12110673, 15528193]; ATP5MG [PMID 11485571, 11959398, 12110673, 15528193]; ATP5PB [PMID 11485571, 11959398, 12110673, 15528193]; ATP5PD [PMID 11485571, 11959398, 12110673, 15528193]; ATP5PF [PMID 11485571, 11959398, 12110673, 15528193]; ATP5PO [PMID 12110673]; ATP6V0A1 [PMID 9572882, 9916796, 10888887, 18157129, 18632794, 19113919]; ATP6V0B [PMID 9572882, 9916796, 10888887, 18157129, 18632794, 19113919]; ATP6V0C [PMID 9572882, 9916796, 10888887, 18157129, 18632794, 19113919]; ATP6V0D1 [PMID 9572882, 9916796, 10888887, 18157129, 18632794, 19113919]; ATP6V0E1 [PMID 9572882, 9916796, 10888887, 18157129, 18632794, 19113919]; ATP6V1A [PMID 9572882, 9916796, 10888887, 18157129, 18632794, 19113919]; ATP6V1B2 [PMID 9572882, 9916796, 10888887, 18157129, 18632794, 19113919]; ATP6V1C1 [PMID 9572882, 9916796, 10888887, 18157129, 18632794, 19113919]; ATP6V1D [PMID 9572882, 9916796, 10888887, 18157129, 18632794, 19113919].
AK3 catalyses a step that precedes the step catalysed by ATP6V1E1 [PMID 9572882, 9916796, 10888887, 18157129, 18632794, 19113919]; ATP6V1F [PMID 9572882, 9916796, 10888887, 18157129, 18632794, 19113919]; ATP6V1G1 [PMID 9572882, 9916796, 10888887, 18157129, 18632794, 19113919]; ATP6V1H [PMID 9572882, 9916796, 10888887, 18157129, 18632794, 19113919]; ATPAF1 [PMID 12110673]; ATPAF2 [PMID 12110673]; CANT1; ENTPD4 [PMID 9556635]; ENTPD5; ENTPD6; MT-ATP6 [PMID 12110673]; MT-ATP8 [PMID 12110673]; NME1 [PMID 9924799]; NME2 [PMID 9924799]; NME2P1; NME3; NME4 [PMID 9099850, 11485571]; NME5; NME6; NME7; PKLR [PMID 3126495]; PKM [PMID 1854723]; VPS9D1 [PMID 12110673].
AK3 controls consumption of nucleoside 5'-triphoshate.
AK3 controls production of nucleoside 5'-diphosphate(3-).